Pathway figure: Epigenetic modulation of noncoding RNAs regulate cancer biology
Paper: Epigenetic modulations of noncoding RNA: a novel dimension of Cancer biology. Xiao Yang, et al. Mol Cancer. 2020;19:64. PMC7092482, F1
Possible Homo sapiens genes, matched automatically to the figure's text: EGFR, AGO2, SOX2, ALKBH5

Caption: Epigenetic modulation of noncoding RNAs regulate cancer biology. Epigenetic modifications affect the metabolism and sublocation of ncRNA. m6A and m5C of lncRNA manipulate its stability and the binding with proteins and miRNAs (ceRNA). m6A of pri-miRNA regulates its processing procedure. As shown, the epigenetic modifications of ncRNA play crucial roles in regulating phenotypes of cancer cells by targeting members of various pathways. Moreover, lncRNA targets m6A eraser ALKBH5 to induce its ubiquitination and degradation, which means a cross-regulation between ncRNA and m6A pathway. A: adenosine, C: cytidine, me: methyl group
